Type: protein
Organism: Homo sapiens

Curated causal relations that act on it:
- IRF2BPL (Probable E3 ubiquitin-protein ligase IRF2BPL) represses the expression of [this protein] by transcriptional regulation.
  Evidence (PMID 17627301; Homo sapiens, neuron): EAP1 encoded a nuclear protein expressed in neurons involved in the inhibitory and facilitatory control of reproduction. EAP1 transactivated genes required for reproductive function, such as GNRH1, and repressed inhibitory genes, such as preproenkephalin. It contained a RING finger domain of the C3HC4 subclass required for this dual transcriptional activity.These results suggest that EAP1 is a transcriptional regulator that, acting within the neuroendocrine brain, contributes to controlling female reproductive function.
- REST (RE1-silencing transcription factor) represses the expression of [this protein] by transcriptional regulation (indirect).
  Evidence (PMID 21832040; Homo sapiens): HIPPI could bind to the promoter of REST and increased its expression in neuronal as well as non-neuronal cells. Such activation of REST down-regulated expression of REST target genes, such as brain-derived neurotrophic factor (BDNF) or proenkephalin ([this protein]).

Regulated entity: PENK
Identifier: P01210
Protein name: Proenkephalin-A